Organism: Homo sapiens
Category: Metabolite Pathway / Drug Action

Description
Vincristine is a vinca alkaloid isolated from Vinca rosea. It is used as an antineoplastic agent in many cancer treatments (acute leukemia, malignant lymphoma, Hodgkin's disease, acute erythraemia, and acute panmyelosis). This drug is often chosen as part of polychemotherapy because of its lack of significant bone–marrow suppression and its unique clinical toxicity (neuropathy). The mechanism of vincristine is the inhibition of microtubule dynamics that would cause mitotic arrest and eventual cell death. As a microtubule destabilizing agent, Vincristine stimulates mitotic spindle destruction and microtubule depolymerization at high concentrations. At lower clinically relevant concentrations, vincristine can block mitotic progression. Unlike the taxanes, which bind poorly to soluble tubulin, vincristine can bind both soluble and microtubule-associated tubulin. To be able to stabilize the kinetics of microtubule, vincristine rapidly and reversibly bind to soluble tubulin which can increase the affinity of tubulin by the induction of conformational changes of tubulin. Vincristine binds to beta-tubulin subunits at the positive end of microtubules at a region called the Vinca-binding domain. The binding between vincristine and soluble tubulin decreases the rate of microtubule dynamics (lengthening and shortening) and increases the duration of the attenuated state of microtubules. Therefore, the proper assembly of the mitotic spindle could be prevented; and the tension at the kinetochores of the chromosomes could be reduced. Subsequently, chromosomes can not progress to the spindle equator at the spindle poles. Progression from metaphase to anaphase is blocked and cells enter a state of mitotic arrest. The cells may then undergo one of several fates. The tetraploid cell may undergo unequal cell division producing aneuploid daughter cells. Alternatively, it may exit the cell cycle without undergoing cell division, a process termed mitotic slippage or adaptation. These cells may continue progressing through the cell cycle as tetraploid cells (Adaptation I), may exit G1 phase and undergo apoptosis or senescence (Adaption II), or may escape to G1 and undergo apoptosis during interphase (Adaptation III). Another possibility is cell death during mitotic arrest. Alternatively, a mitotic catastrophe may occur and cause cell death. Vinca alkaloids are also thought to increase apoptosis by increasing concentrations of p53 (cellular tumor antigen p53) and p21 (cyclin-dependent kinase inhibitor 1) and by inhibiting Bcl-2 activity. Increasing concentrations of p53 and p21 lead to changes in protein kinase activity. Phosphorylation of Bcl-2 subsequently inhibits the formation of Bcl-2-BAX heterodimers. This results in decreased anti-apoptotic activity. Like other vinca alkaloids, Vincristine may also interfere with 1) amino acid, cyclic AMP, and glutathione metabolism, 2) calmodulin-dependent Ca2+-transport ATPase activity, 3) cellular respiration, and 4) nucleic acid and lipid biosynthesis.

Proteins
Tubulin beta chain (TUBB, P07437); Cellular tumor antigen p53 (TP53, P04637); Cyclin-dependent kinase inhibitor 1 (CDKN1A, P38936); Cyclin-dependent kinase 4 (CDK4, P11802); Apoptosis regulator BAX (BAX, Q07812); Bcl-2 homologous antagonist/killer (BAK1, Q16611); Cytochrome c (CYCS, P99999); Apoptotic protease-activating factor 1 (APAF1, O14727); Apoptosis regulator Bcl-2 (BCL2, P10415)

Compounds and other labels in the diagram
Adenosine diphosphate; Adenosine triphosphate; Apoptosis; Cell Death; Vincristine

References
PMID 29126136, PMID 8608515, PMID 17355029, PMID 14070392, PMID 10226730, PMID 17139284, PMID 17016423, PMID 20442307, PMID 11368354, PMID 19193868, PMID 1339299, PMID 3523487, PMID 1508712, PMID 7652577, PMID 8528263, PMID 8221695

Pathway: Vincristine Action Pathway (New) (SMP0126082, PW127660)